Organism: Escherichia coli O7:K1 (strain IAI39 / ExPEC)

Member: Phosphoenolpyruvate carboxykinase (ATP), gene pckA (ECIAI39_3881), UniProt B7NMG6, EC 4.1.1.49
  oxaloacetate + ATP = phosphoenolpyruvate + ADP + CO2 [RHEA:18617]
  Cofactors: Mn(2+)
  Location: Cytoplasm
  Function: Involved in the gluconeogenesis. Catalyzes the conversion of oxaloacetate (OAA) to phosphoenolpyruvate (PEP) through direct phosphoryl transfer between the nucleoside triphosphate and OAA.
  Evidence for the pathway: by sequence model
Member: Glucose-6-phosphate isomerase, gene pgi (ECIAI39_4447), UniProt B7NRZ0, EC 5.3.1.9
  alpha-D-glucose 6-phosphate = beta-D-fructose 6-phosphate [RHEA:11816]
  Location: Cytoplasm
  Function: Catalyzes the reversible isomerization of glucose-6-phosphate to fructose-6-phosphate.
  Evidence for the pathway: by sequence model
Member: Triosephosphate isomerase, gene tpiA (ECIAI39_3077), UniProt B7NU88, EC 5.3.1.1
  D-glyceraldehyde 3-phosphate = dihydroxyacetone phosphate [RHEA:18585]
  Location: Cytoplasm
  Function: Involved in the gluconeogenesis. Catalyzes stereospecifically the conversion of dihydroxyacetone phosphate (DHAP) to D-glyceraldehyde-3-phosphate (G3P).
  Evidence for the pathway: by sequence model

Pathway: gluconeogenesis (carbohydrate biosynthesis) in Escherichia coli O7:K1 (strain IAI39 / ExPEC).
